(-)-Borneol
KEGG compound C01766
Also called: l-Borneol; (1S,2R,4S)-(-)-Borneol; Linderol

## Properties
- Formula: C10H18O
- Exact mass: 154.1358
- Mol weight: 154.25

## Reactions
- (-)-Borneol + NAD+ <=> (-)-Camphor + NADH + H+ (R02945, EC 1.1.1.227)

## Classification
- Lipids > PR  Prenol lipids > PR01 Isoprenoids > PR0102 C10 isoprenoids (monoterpenes) > PR010212 Bicyclic monoterpenoids
- Phytochemical compounds > Terpenoids > Monoterpenoids (C10) > Cyclic monoterpenes

## Cross-references
- CAS: 464-45-9
- PubChem: 4899
- LIPIDMAPS: LMPR0102120004
- KNApSAcK: C00011024
- NIKKAJI: J9.306H
